3-oxo fatty acyl-[ACP]s

SwissLipids class SLM:000508859.
Parent class: Fatty acyl-[ACP]s
Lipid structures in the class: 18
PMIDs: 25203508